Data on one enzyme class from the literature (BRENDA)
Reaction: Hydrolysis of the alpha-D-mannosyl-(1->6)-beta-D-mannosyl-(1->4)-N-acetyl-beta-D-glucosaminyl-(1->4)-N-acetyl-beta-D-glucosaminyl sequence of glycoprotein to alpha-D-mannosyl-(1->6)-D-mannose and N-acetyl-beta-D-glucosaminyl-(1->4)-N-acetyl-beta-D-glucosaminyl sequences
Natural substrates and products in Lilium longiflorum: Man-beta-(1-4)GlcNAc + H2O => ? (hydrolysis of Man-beta-(1-4)GlcNAc linkage of N-linked sugar chains) [Sasaki 2005a]; Man-beta-(1-4)GlcNAc + H2O -> ? (hydrolysis of Man-beta-(1-4)GlcNAc linkage of N-linked sugar chains, possible role in the catabolism of N-linked sugar chains leading to oligosaccharides) [Sasaki 1999]; Man-beta-(1-4)GlcNAc + H2O -> ? (hydrolysis of Man-beta-(1-4)GlcNAc linkage in the trimannosyl core structure of N-glycans) [Sasaki 2005b, Ishimizu 2004]
Substrates and products in Lilium longiflorum: (Man)nMan-alpha-(1-6)-Man-beta-(1-4)GlcNAc-beta-(1-4)GlcNAc-peptide + pyridylamino-GlcNAc-beta-(1-4)GlcNAc -> pyridylamino-(Man)nMan-alpha-(1-6)-Man-beta-(1-4)GlcNAc-beta-(1-4)GlcNAc + GlcNAc-beta-(1-4)GlcNAc-peptide (n = 0-2) [Sasaki 2005a]; Man-alpha-(1-6)Man-beta-(1-4)GlcNAc-beta-(1-4)GlcNAc-pyridylamine + H2O => GlcNAc-beta-(1-4)GlcNAc-pyridylamine + Man-alpha-(1-6)Man [Sasaki 2005a]; Man-beta-(1-4)GlcNAc-beta-(1-4)GlcNAc-peptide + p-nitrophenyl-beta-D-glucoside -> Man-beta-(1-4)GlcNAc-beta-(1-4)Glc-beta-1-p-nitrophenyl + GlcNAc-peptide [Sasaki 2005a]; Man-beta-(1-4)GlcNAc-beta-(1-4)GlcNAc-peptide + p-nitrophenyl-beta-D-mannoside -> Man-beta-(1-4)GlcNAc-beta-1-p-nitrophenyl-beta-D-mannoside + GlcNAc-peptide [Sasaki 2005a]; Man-beta-(1-4)GlcNAc-beta-(1-4)GlcNAc-peptide + p-nitrophenyl-beta-N-acetylglucosaminide -> Man-beta-(1-4)GlcNAc-beta-1-p-nitrophenyl-beta-N-acetylglucosaminide + GlcNAc-peptide [Sasaki 2005a]; Man-beta-1-4GlcNAc + H2O => ? (hydrolysis of Man-beta-1-4GlcNAc linkage of N-linked sugar chains) [Sasaki 2005a]; p-nitrophenyl-beta-N-acetylgalactosaminide does not work as acceptor in the transfer reaction [Sasaki 2005a]; Man-alpha-(1-6)Man-beta-(1-4)GlcNAc-beta-(1-4)GlcNAc-pyridylamine + H2O -> GlcNAc-beta-(1-4)GlcNAc-pyridylamine + Man-alpha-(1-6)Man [Sasaki 1999, Sasaki 2005b, Ishimizu 2004]; Man-beta-(1-4)GlcNAc + H2O -> ? (hydrolysis of Man-beta-1-4GlcNAc linkage of N-linked sugar chains) [Sasaki 1999]; enzyme does not hydrolyze beta-(1-4)-mannohexaose or p-nitrophenyl-beta-mannopyranoside [Sasaki 1999]; enzyme does not hydrolyze pyridylamino-sugar chains containing Man-alpha-(1-3)Man-beta or Xylose-beta-(1-2)Man-beta, enzyme does not hydrolyze p-nitrophenyl-beta-mannoside [Sasaki 2005b, Ishimizu 2004]; Man-alpha-(1-3)Man-alpha-(1-6)Man-beta-(1-4)GlcNAc-beta-(1-4)GlcNAc-pyridylamine + H2O -> GlcNAc-beta-(1-4)GlcNAc-pyridylamine + Man-alpha-(1-3)Man-alpha-(1-6)Man (relative hydrolysis rate: 42%) [Ishimizu 2007]; Man-alpha-(1-6)(Man-alpha-(1-3))Man-alpha-(1-6)Man-beta-(1-4)GlcNAc-beta-(1-4)GlcNAc-pyridylamine + H2O -> GlcNAc-beta-(1-4)GlcNAc-pyridylamine + Man-alpha-(1-6)(Man-alpha-(1-3))Man-alpha-(1-6)Man (relative hydrolysis rate: 34%) [Ishimizu 2007]; Man-alpha-(1-6)Man-beta-(1-4)GlcNAc-beta-(1-4)GlcNAc-pyridylamine + H2O -> GlcNAc-beta-(1-4)GlcNAc-pyridylamine + Man-alpha-(1-6)Man (relative hydrolysis rate: 100%) [Ishimizu 2007]; Man-beta-(1->4)-GlcNAc-beta-(1->4)-GlcNAc-beta-pyridylamine + H2O -> D-mannose + GlcNAc-beta-(1->4)-GlcNAc-beta-pyridylamine (relative hydrolysis rate: 9%) [Ishimizu 2007]
Substrates and products in Lilium longiflorum: EBM II has both endo-beta-mannosidase activity and alpha 1,2-L-fucosidase activity [Ishimizu 2007]
KM in Lilium longiflorum: 1.4 mM for Man-alpha-(1-6)Man-beta-(1-4)GlcNAc-beta-(1-4)GlcNAc-pyridylamine (pH 5.0, 37°C) [Sasaki 1999]; 1.2 mM for Man-alpha-(1-6)Man-beta-(1-4)GlcNAc-beta-(1-4)GlcNAc-pyridylamine (pH 5.0, 37°C) [Sasaki 2005b]
Specific activity in Lilium longiflorum: 0.004 µmol/min/mg (purified enzyme, pH 5.0, 37°C) [Sasaki 1999]
Source tissue in Lilium longiflorum: flower [Sasaki 2005a, Sasaki 1999, Sasaki 2005b, Ishimizu 2004]; bulb (highest activity) [Sasaki 2005b]; leaf [Sasaki 2005b, Ishimizu 2007]; pistil [Sasaki 2005b]; stamen [Sasaki 2005b]; stem [Sasaki 2005b]
Post-translational modification in Lilium longiflorum: proteolytic modification (enzyme is encoded by a single cDNA, translation product is posttranslationally processed by proteolysis) [Sasaki 2005b]
Subunits in Lilium longiflorum: trimer (alphabetagamma, 1 * 42000 + 1 * 31000 + 1 * 28000, SDS-PAGE) [Sasaki 2005b]; three bands on SDS-PAGE of 42000, 31000, and 28000 Da [Ishimizu 2004]; SDS-PAGE of the purified protein shows that EBM II is comprised of six polypeptides with molecular masses of 65000, 46000, 42000, 31000, 28000 and 27000 Da. Analysis of the fragments disclose EBM II consists of endo-beta-mannosidase and an associated protein that has slight homology to the fucosidase domain of the bifidus AfcA protein [Ishimizu 2007]
Molecular weight in Lilium longiflorum: 78000 Da (gel filtration) [Sasaki 1999, Ishimizu 2004]; 28000 Da (alphabetagamma, 1 * 42000 + 1 * 31000 + 1 * 28000, SDS-PAGE) [Sasaki 2005b]; 31000 Da (alphabetagamma, 1 * 42000 + 1 * 31000 + 1 * 28000, SDS-PAGE) [Sasaki 2005b]; 42000 Da (alphabetagamma, 1 * 42000 + 1 * 31000 + 1 * 28000, SDS-PAGE) [Sasaki 2005b]; 108000 Da (calculated from the deduced amino acid sequence) [Sasaki 2005b]
pH optimum in Lilium longiflorum: 5 [Sasaki 1999, Sasaki 2005b]; 4 [Ishimizu 2007]
pH range in Lilium longiflorum: 4-6 [Sasaki 2005b]
Temperature optimum in Lilium longiflorum: 37 °C [Ishimizu 2007]
pH stability in Lilium longiflorum: unstable at alkaline pH [Sasaki 1999]; 3-8 (unstable below pH 3 and above pH 8) [Sasaki 2005b]
Purification in Lilium longiflorum: partial [Sasaki 1999]; enzyme is purified by ammonium sulfate precipitation, DEAE-Sephacel chromatography, sephacryl S-200 gel filtration, octyl sepharose CL-4B chromatography and superdex 200 gel filtration [Ishimizu 2007]
Application in Lilium longiflorum: synthesis (possible application in the synthesis of oligosaccharides containing mannosyl-beta-1,4-structures) [Sasaki 2005a]
Substrates and products in Brassica oleracea: Man-alpha(1-6)[Man-alpha(1-3)]Man-alpha-(1-6)Man-beta-(1-4)GlcNAc-beta-(1-4)GlcNAc-pyridylamide + H2O -> Man-alpha(1-6)[Man-alpha(1-3)]Man-alpha-(1-6)Man + GlcNAc-beta-(1-4)GlcNAc-pyridylamide [Ishimizu 2006]; Man-alpha-(1-6)Man-alpha(1-6)Man-beta-(1-4)GlcNAc-beta-(1-4)GlcNAc-pyridylamide + H2O -> Man-alpha-(1-6)Man-alpha(1-6)Man + GlcNAc-beta-(1-4)GlcNAc-pyridylamide [Ishimizu 2006]; Man-alpha-(1-6)Man-beta-(1-4)GlcNAc-beta-(1-4)GlcNAc-pyridylamide + H2O -> Man-alpha-(1-6)Man + GlcNAc-beta-(1-4)GlcNAc-pyridylamide [Ishimizu 2006]; Manalpha(1-3)[Manalpha(1-6)]Manalpha(1-6)Manbeta(1-4)GlcNAcbeta(1-4)GlcNAc-pyridylaminoside -> Manalpha(1-3)[Manalpha(1-6)]Manalpha(1-6)Man + GlcNAcbeta(1-4)GlcNAc-pyridylaminoside (40% activity relative to M2B-PA) [Ishimizu 2006]; Manalpha(1-3)[Manalpha(1-6)]Manbeta(1-4)GlcNAcbeta(1-4)GlcNAc-pyridylaminoside + H2O -> Manalpha(1-3)[Manalpha(1-6)]Man + GlcNAcbeta(1-4)GlcNAc-pyridylaminoside (34% activity relative to Manalpha(1-6)Manbeta(1-4)GlcNAcbeta(1-4)GlcNAc-pyridylaminoside) [Ishimizu 2006]; Manalpha(1-6)Manbeta(1-4)GlcNAcbeta(1-4)GlcNAc-pyridylaminoside + H2O -> Manalpha(1-6)Man + GlcNAcbeta(1-4)GlcNAc-pyridylaminoside (100% activity) [Ishimizu 2006]; Manbeta(1-4)GlcNAcbeta(1-4)GlcNAc-pyridylaminoside + H2O -> beta-D-mannose + GlcNAcbeta(1-4)GlcNAc-pyridylaminoside (2.6% activity relative to M2B-PA) [Ishimizu 2006]; Manalpha(1-6)Manbeta(1-4)GlcNAcbeta(1-4)GlcNAc-pyridylaminoside, Manalpha(1-3)[Manalpha(1-6)]Manbeta(1-4)GlcNAcbeta(1-4)GlcNAc-pyridylaminoside, Manalpha(1-3)[Manalpha(1-6)]Manalpha(1-6)[(Manalpha(1-3))]Manbeta(1-4)GlcNAcbeta(1-4)GlcNAc-pyridylaminoside, Manalpha(1-2)Manalpha(1-3)[Manalpha(1-2)Manalpha(1-6)]Manalpha(1-6)[Manalpha(1-2)Manalpha(1-2)Manalpha(1-3)]Manbeta(1-4)GlcNAcbeta(1-4)GlcNAc-pyridylaminoside, GlcNAcbeta(1-4)Manalpha(1-3)[GlyNAcbeta(1-4)Manalpha(1-6)]Manbeta(1-4)GlcNAcbeta(1-4)GlcNAc-pyridylaminoside, Manalpha(1-6)[Xylbeta(1-2)Manbeta(1-4)GlcNAcbeta(1-4)(Fucalpha(1-3))]GlcNAc-pyridylaminoside, p-nitrophenyl alpha-mannoside, p-nitrophenyl beta-mannoside, and Manbeta-(1-4)Manbeta(1-4)Man-beta-(1-4)Manbeta(1-4)Man-beta(1-4)Man are no substrates [Ishimizu 2006]
KM in Brassica oleracea: 0.54 mM for Manalpha(1-6)Manbeta(1-4)GlcNAcbeta(1-4)GlcNAc-pyridylaminoside (in ammonium acetate buffer, pH 5.0, at 37°C) [Ishimizu 2006]
Source tissue in Brassica oleracea: leaf [Ishimizu 2006]
Subunits in Brassica oleracea: tetramer (1 * 42000 + 1 * 34000 + 1 * 28000 + 1 * 10000, gel filtration) [Ishimizu 2006]
Molecular weight in Brassica oleracea: 10000 Da (1 * 42000 + 1 * 34000 + 1 * 28000 + 1 * 10000, gel filtration) [Ishimizu 2006]; 28000 Da (1 * 42000 + 1 * 34000 + 1 * 28000 + 1 * 10000, gel filtration) [Ishimizu 2006]; 34000 Da (1 * 42000 + 1 * 34000 + 1 * 28000 + 1 * 10000, gel filtration) [Ishimizu 2006]; 42000 Da (1 * 42000 + 1 * 34000 + 1 * 28000 + 1 * 10000, gel filtration) [Ishimizu 2006]; 141000 Da (SDS-PAGE) [Ishimizu 2006]
pH optimum in Brassica oleracea: 4.5 [Ishimizu 2006]
pH stability in Brassica oleracea: 3-6 (relatively stable at pH 3-6) [Ishimizu 2006]
Purification in Brassica oleracea: ammonium sulfate precipitation, Poros HS column chromatography, hydroxyapatite chromatography, DEAE-Sephacel column chromatography, Octyl Sepharose CL-4B column chromatography, and Superdex 200 gel filtration [Ishimizu 2006]
Natural substrates and products in Arabidopsis thaliana: Man-beta-(1-4)GlcNAc + H2O -> ? (hydrolysis of Man-beta-(1-4)GlcNAc linkage in the trimannosyl core structure of N-glycans) [Ishimizu 2004]
Substrates and products in Arabidopsis thaliana: Man-alpha-(1-6)Man-beta-(1-4)GlcNAc-beta-(1-4)GlcNAc-pyridylamine + H2O -> GlcNAc-beta-(1-4)GlcNAc-pyridylamine + Man-alpha-(1-6)Man [Ishimizu 2004]; enzyme does not hydrolyze pyridylamino-sugar chains containing Man-alpha-(1-3)Man-beta or Xylose-beta-(1-2)Man-beta, enzyme does not hydrolyze p-nitrophenyl-beta-mannoside [Ishimizu 2004]
Specific activity in Arabidopsis thaliana: 0.026 µmol/min/mg (purified enzyme, pH 5.0, 37°C) [Ishimizu 2004]
Source tissue in Arabidopsis thaliana: flower [Ishimizu 2004]
Variants in Arabidopsis thaliana: E464A (no activity) [Ishimizu 2004]; E549A (no activity) [Ishimizu 2004]
Molecular weight in Arabidopsis thaliana: 112000 Da [Ishimizu 2004]
pH optimum in Arabidopsis thaliana: 5 [Ishimizu 2004]
pH stability in Arabidopsis thaliana: 3-7 (unstable below pH 3 and above pH 7) [Ishimizu 2004]
Cloning in Arabidopsis thaliana: expressed in Escherichia coli RosettaBlue [Ishimizu 2004]
Purification in Arabidopsis thaliana: partial purification of the recombinant protein [Ishimizu 2004]

Enzyme: EC 3.2.1.152: mannosylglycoprotein endo-beta-mannosidase.
Class: Hydrolases > Glycosylases > Glycosidases, i.e. enzymes that hydrolyse O- and S-glycosyl compounds
Synonyms: EBM II, endo-beta-mannosidase
Protein in Lilium longiflorum: studied in [Sasaki 2005a, Ishimizu 2007]; Thumb [Sasaki 1999]; EBM (Q5H7P5) [Sasaki 2005b]; Thunb. cv Hinomoto [Ishimizu 2004]
Names used in Lilium longiflorum: endo-beta-mannosidase [Sasaki 2005a, Sasaki 1999, Sasaki 2005b, Ishimizu 2004, Ishimizu 2007]; EBM II [Ishimizu 2007]
Protein in Brassica oleracea: studied in [Ishimizu 2006]
Names used in Brassica oleracea: endo-beta-mannosidase [Ishimizu 2006]
Protein in Arabidopsis thaliana: EBM (Q75W54) [Ishimizu 2004]
Names used in Arabidopsis thaliana: endo-beta-mannosidase [Ishimizu 2004]

References:
[Sasaki 2005a] Sasaki, A.; Ishimizu, T.; Geyer, R.; Hase, S. Synthesis of beta-mannosides using the transglycosylation activity of endo-beta-mannosidase from Lilium longiflorum (2005), FEBS J., 272, 1660-1668.
[Sasaki 1999] Sasaki, A.; Yamagishi, M.; Mega, T.; Norioka, S.; Natsuka, S.; Hase, S. Partial purification and characterization of a novel endo-beta-mannosidase acting on N-linked sugar chains from Lilium longflorum thumb (1999), J. Biochem., 125, 363-367.
[Sasaki 2005b] Sasaki, A.; Ishimizu, T.; Hase, S. Substrate specificity and molecular cloning of the lily endo-beta-mannosidase acting on N-glycan (2005), J. Biochem., 137, 87-93.
[Ishimizu 2004] Ishimizu, T.; Sasaki, A.; Okutani, S.; Maeda, M.; Yamagishi, M.; Hase, S. Endo-beta-mannosidase, a plant enzyme acting on N-glycan: purification, molecular cloning, and characterization (2004), J. Biol. Chem., 279, 38555-38562.
[Ishimizu 2006] Ishimizu, T.; Hashimoto, C.; Kajihara, R.; Hase, S. A retaining endo-{beta}-mannosidase from a dicot plant, cabbage (2006), J. Biochem., 139, 1035-1043.
[Ishimizu 2007] Ishimizu, T.; Hashimoto, C.; Takeda, R.; Fujii, K.; Hase, S. A novel {alpha}1,2-L-Fucosidase acting on xyloglucan oligosaccharides is associated with endo-beta-mannosidase (2007), J. Biochem., 142, 721-729.